# NarP regulon

Organism: Shewanella piezotolerans WP3
Source: RegPrecise 3
Regulator type: Transcription factor
Regulation mode: activator (repressor)
Size: 32 genes in 16 operons
Method: comparative genomics reconstruction; positions are relative to the first gene's start codon

Regulated operons:
- Sfri_3897-Sfri_3896. Site: TACTCCTAAAGTAGTA at -226 (score 4.7). Genes: Sfri_3897 (swp_0220): Flavocytochrome c, flavin subunit; Sfri_3896 (swp_0221): Flavocytochrome c, heme submit.
- ompW. Site: TATCTCTAAATGGGTA at -136 (score 4.6). Genes: ompW (swp_3395): Outer membrane protein W precursor.
- Spea_3600. Site: TATCTCTTTAGTAGTA at -110 (score 4.6). Genes: Spea_3600 (swp_0694): Predicted deca-heme c-type cytochrome.
- nnrS2-nrfA2. Site: TACCTACAAAGGAATA at -158 (score 4.5). Genes: nnrS2 (swp_3404): NnrS protein involved in response to NO; nrfA2 (swp_3403): Nitrite reductase, cytochrome c(552).
- napD-napA-napB. Site: TACCCCTTGTGAGGTA at -111 (score 4.9). Genes: napD (swp_4456): Periplasmic nitrate reductase component NapD; napA (swp_4457): Periplasmic nitrate reductase precursor (EC 1.7.99.4); napB (swp_4458): Nitrate reductase cytochrome c550-type subunit.
- Shew_2655. Sites: TACCCATTTATAGGTA at -165 (score 5); TACCTCTAAATTAGTA at -151 (score 4.9). Genes: Shew_2655 (swp_1107): Conserved hypothetical protein.
- nrfA. Site: TACCCCATAAGGGGTA at -96 (score 5). Genes: nrfA (swp_3958): Nitrite reductase, cytochrome c(552) (EC 1.7.2.2).
- omcA. Site: TACCCCTAAAGAAATA at -184 (score 5.1). Genes: omcA (swp_3277): Surface localized decaheme cytochrome c lipoprotein, OmcA.
- dmsE-dmsF-dmsA-dmsB-dmsG. Site: TACCCCCTTCGATATA at -34 (score 4.3). Genes: dmsE (swp_3461): Periplasmic decaheme cytochrome c, DsmE; dmsF (swp_3460): Outer membrane protein, DmsF; dmsA (swp_3459): Dimethyl sulfoxide reductase, chain A (EC 1.8.99.-); dmsB (swp_3458): Dimethyl sulfoxide reductase, chain B (EC 1.8.99.-); dmsG (swp_3457): Dimethyl sulfoxide reductase chaperone/maturation protein, DmsG.
- psrA-psrB-psrC. Site: TACCACAATAGACATA at -236 (score 3.9). Genes: psrA (swp_1238): Polysulfide reductase, subunit A; psrB (swp_1239): Polysulfide reductase, subunit B; psrC (swp_1240): Polysulfide reductase, subunit C.
- mtrF. Site: TACCTATAAAGGGATA at -18 (score 4.8). Genes: mtrF (swp_0896): Decaheme cytochrome c MtrF.
- mtrC-mtrA-mtrB. Site: TACCTCTTTATAAATA at -193 (score 5.1). Genes: mtrC (swp_3278): Surface localized decaheme cytochrome c lipoprotein, MtrC; mtrA (swp_3279): Periplasmic decaheme cytochrome c, MtrA; mtrB (swp_3280): Outer membrane protein, MtrB.
- nasA-cysG2-Sfri_1507-Sfri_1508. Site: TACCTCTTTGTGAGTG at -197 (score 4.3). Genes: nasA (swp_2922): Cytoplasmic assimilatory nitrate reductase, NasA (EC:1.7.99.4); cysG2 (swp_2921): Uroporphyrinogen-III methyltransferase (EC 2.1.1.107); Sfri_1507 (swp_2920): Glycosyl transferase, family 3; Sfri_1508 (swp_2919): Response regulator receiver/ANTAR domain-containing protein.
- swp_0614. Site: TACCTCTTAATGGGTA at -293 (score 5.2). Genes: swp_0614: Cytochrome c552 precursor (EC 1.7.2.2).
- narQ-narP. Site: TACCCCTTATGGGGTA at -263 (score 5.1). Genes: narQ (swp_3960): Nitrate/nitrite sensor protein NarQ (EC 2.7.3.-); narP (swp_3961): Nitrate/nitrite response regulator protein NarP, LuxR family.
- omp35. Site: TACCCCTTTAGGGATA at -260 (score 5.1). Genes: omp35 (swp_4514): Outer membrane porin, predicted.

Biological process: Nitrate and nitrite respiration
Effector: Nitrite; Nitrate
Regulator family: LuxR
Regulator locus tag: swp_3961
Regulog: NarP - Shewanellaceae
